Category: cytoplasmic (part 1 of 2)
Organism: Homo sapiens
Source: LOCATE, cls

Members (6306):
1. 2, A1CF, A2M, AAAS, AADAT, AAGAB, AAK1, AARS1, AASDHPPT, AASS, AATF, AATK, ABAT, ABCA13, ABCA5, ABCB4, ABCB6, ABCE1, ABCF2, ABHD10, ABHD11, ABHD14B, ABI2, ABI3, ABL1, ABL2, ABLIM1, ABLIM2, ABLIM3, ABR, ABRA, ABT1, ABTB1, ACAA1, ACAA2, ACACA, ACAD11, ACAD8, ACAD9, ACADM, ACADS, ACADSB, ACADVL, ACAT2, ACD, ACIN1, ACLY, ACO1, ACO2, ACOT1
2. ACOT11, ACOT12, ACOT2, ACOT4, ACOT7, ACOT8, ACOT9, ACOX1, ACOX3, ACP1, ACSL1, ACSL4, ACSM2B, ACSM3, ACSM5, ACSS1, ACSS2, ACTA1, ACTA2, ACTB, ACTC1, ACTG1, ACTG2, ACTL6A, ACTL6B, ACTL7B, ACTL9, ACTN1, ACTN2, ACTN4, ACTR10, ACTR1A, ACTR1B, ACTR2, ACTR3B, ACTR6, ACTRT2, ACVR2B, ACY1, ACYP1, ACYP2, ADAMTS12, ADAMTS13, ADAMTS14, ADAMTS15, ADAMTS18, ADAMTS19, ADAMTS6, ADAP1, ADAP2
3. ADAR, ADARB1, ADARB2, ADCYAP1, ADD1, ADD2, ADD3, ADGRA3, ADGRB1, ADH1A, ADH1B, ADH4, ADH6, ADH7, ADI1, ADK, ADNP, ADNP2, ADPGK, ADPRH, ADPRS, ADRM1, ADSL, ADSS1, ADSS2, AEBP1, AEBP2, AFAP1, AFDN, AFF1, AFF3, AFF4, AFG2A, AFTPH, AGAP1, AGAP2, AGAP3, AGBL2, AGBL3, AGBL5, AGFG1, AGGF1, AGK, AGL, AGMAT, AGO1, AGO2, AGO3, AGO4, AGPS
4. AGTPBP1, AHCTF1, AHDC1, AHI1, AHNAK, AHNAK2, AHRR, AHSA1, AICDA, AIF1, AIF1L, AIFM1, AIFM3, AIM2, AIMP1, AIMP2, AIP, AIPL1, AIRE, AJUBA, AK1, AK2, AK3, AK4, AK5, AK6, AKAP10, AKAP11, AKAP12, AKAP13, AKAP14, AKAP17A, AKAP3, AKAP5, AKAP6, AKAP7, AKAP8, AKAP8L, AKAP9, AKIP1, AKNA, AKR1A1, AKR1B1, AKR1C1, AKR1C3, AKR1C4, AKR1C8, AKR1D1, AKR1E2, AKR7A2
5. AKR7A3, AKT1, AKT1S1, AKT2, AKT3, AKTIP, ALAD, ALAS1, ALAS2, ALB, ALDH18A1, ALDH1A1, ALDH1A2, ALDH1A3, ALDH1B1, ALDH1L1, ALDH2, ALDH3A1, ALDH4A1, ALDH5A1, ALDH9A1, ALDOA, ALDOB, ALG2, ALKBH1, ALKBH2, ALKBH3, ALMS1, ALOX12, ALOX12B, ALOX15, ALOX15B, ALOX5, ALPK3, ALPL, ALS2, ALS2CL, ALX1, ALX3, ALX4, ALYREF, AMACR, AMBN, AMD1, AMOT, AMOTL1, AMPD1, AMPD3, AMT, ANAPC11
6. ANAPC4, ANGPT2, ANGPTL2, ANK1, ANK2, ANK3, ANKFY1, ANKH, ANKHD1, ANKLE1, ANKMY1, ANKRA2, ANKRD1, ANKRD11, ANKRD12, ANKRD13C, ANKRD17, ANKRD2, ANKRD20A1, ANKRD23, ANKRD27, ANKRD37, ANKS1A, ANKS1B, ANKS3, ANLN, ANP32A, ANP32B, ANP32CP, ANP32E, ANTXR2, ANXA1, ANXA10, ANXA11, ANXA13, ANXA2, ANXA3, ANXA4, ANXA5, ANXA6, ANXA7, ANXA8L1, ANXA9, AOPEP, AOX1, AP1AR, AP1B1, AP1G1, AP1G2, AP1M1
7. AP1M2, AP1S1, AP1S2, AP1S3, AP2A1, AP2A2, AP2B1, AP2M1, AP2S1, AP3B1, AP3B2, AP3D1, AP3M2, AP3S1, AP3S2, AP4B1, AP4E1, AP4M1, AP4S1, APAF1, APBA2, APBA3, APBB1, APBB1IP, APBB2, APBB3, APC, APC2, APEH, APEX1, APEX2, API5, APIP, APLF, APOBEC3A, APOBEC3G, APOL5, APOM, APPBP2, APPL1, APPL2, APRT, APTX, AR, ARAF, ARAP1, ARAP3, ARC, ARCN1, ARF1
8. ARF4, ARF5, ARF6, ARFGAP1, ARFGAP3, ARFGEF1, ARFGEF2, ARFIP1, ARFIP2, ARFRP1, ARG1, ARG2, ARGFX, ARHGAP10, ARHGAP12, ARHGAP17, ARHGAP24, ARHGAP32, ARHGAP33, ARHGAP35, ARHGAP39, ARHGAP4, ARHGAP45, ARHGAP5, ARHGAP8, ARHGDIB, ARHGDIG, ARHGEF1, ARHGEF10L, ARHGEF11, ARHGEF12, ARHGEF2, ARHGEF3, ARHGEF4, ARHGEF6, ARHGEF7, ARHGEF9, ARID1A, ARID1B, ARID2, ARID3A, ARID3B, ARID4A, ARID4B, ARID5A, ARID5B, ARIH1, ARIH2, ARL1, ARL13B
9. ARL2, ARL2BP, ARL3, ARL4A, ARL4C, ARL5A, ARL6, ARL6IP4, ARL8B, ARMC2, ARNT, ARNT2, ARPC1A, ARPC1B, ARPC2, ARPC3, ARPC4, ARPC5, ARPP19, ARPP21, ARR3, ARRB1, ARRB2, ART5, ARVCF, ARX, AS3MT, ASAP1, ASAP2, ASB1, ASB2, ASB6, ASB8, ASCC1, ASCC2, ASCC3, ASCL2, ASCL3, ASF1A, ASF1B, ASH1L, ASH2L, ASNS, ASPM, ASPN, ASPSCR1, ASRGL1, ASS1, ASXL1, ASZ1
10. ATAD3B, ATAD3C, ATE1, ATF1, ATF2, ATF3, ATF4, ATF5, ATF6, ATF7, ATF7IP, ATG10, ATG12, ATG16L1, ATG3, ATG4A, ATG4B, ATG4D, ATG5, ATG7, ATG9A, ATM, ATMIN, ATN1, ATOH1, ATOSB, ATP1B3, ATP5F1A, ATP5F1B, ATP5F1C, ATP5F1D, ATP5F1EP2, ATP5IF1, ATP5ME, ATP5MF, ATP5MG, ATP5MJ, ATP5PB, ATP5PF, ATP5PO, ATP6V1A, ATP6V1B2, ATP6V1E1, ATP6V1G1, ATP6V1G2, ATP6V1G3, ATP7A, ATPAF1, ATPAF2, ATR
11. ATRAID, ATRIP, ATRN, ATRX, ATXN1, ATXN10, ATXN2, ATXN2L, ATXN3, ATXN7, AUH, AURKA, AURKB, AURKC, AVEN, AXIN1, AXIN2, AZI2, B3GAT2, B3GNT2, B4GALNT3, B4GALNT4, BAALC, BAAT, BABAM1, BABAM2, BACC1, BACH1, BACH2, BAD, BAG1, BAG2, BAG3, BAG4, BAG6, BAHCC1, BAIAP2, BAIAP3, BANF1, BANF2, BANP, BAP1, BARD1, BARHL1, BARHL2, BARX1, BARX2, BASP1, BATF, BAX
12. BAZ1A, BAZ1B, BAZ2A, BAZ2B, BBC3, BBOX1, BBS1, BBS2, BBS4, BBS5, BBX, BCAR1, BCAS1, BCAS2, BCAS3, BCAS4, BCAT1, BCCIP, BCHE, BCKDHA, BCKDK, BCL11A, BCL11B, BCL2, BCL2A1, BCL2L11, BCL2L13, BCL2L14, BCL2L15, BCL3, BCL6, BCL6B, BCL7A, BCL7C, BCL9, BCLAF1, BCO2, BCOR, BCR, BCS1L, BDH2, BDP1, BECN1, BEGAIN, BET1, BET1L, BEX3, BEX4, BFSP1, BFSP2
13. BHLHA15, BHLHE22, BHLHE23, BHLHE40, BHLHE41, BHMT, BHMT2, BICD1, BICD2, BID, BIN1, BIN2, BIN3, BIRC2, BIRC3, BIRC5, BIRC6, BIRC7, BIRC8, BLK, BLM, BLMH, BLNK, BLOC1S3, BLOC1S4, BLOC1S6, BLTP3B, BLVRA, BLVRB, BLZF1, BMAL1, BMAL2, BMF, BMI1, BMP2K, BMP6, BMS1, BMX, BNC1, BNC2, BNIP2, BNIP3L, BOK, BOLL, BOP1, BPIFB4, BPTF, BPY2, BRAF, BRAP
14. BRCA1, BRCC3, BRD1, BRD2, BRD3, BRD4, BRD7, BRD8, BRDT, BRF1, BRF2, BRIX1, BRMS1, BRMS1L, BRPF1, BRPF3, BRSK1, BRSK2, BRWD1, BSN, BSPRY, BST1, BTAF1, BTBD1, BTBD10, BTBD19, BTBD2, BTBD7, BTF3, BTG2, BTG3, BTRC, BUB1, BUB1B, BUB3, BUD23, BUD31, BYSL, BZW1, BZW2, C11orf54, C19orf47, C19orf53, C1D, C1QBP, C1QTNF1, C1QTNF12, C1QTNF3, C1orf220, C2CD4A
15. C2CD4B, C3orf20, C4A, C4B, C6orf62, CA1, CA11, CA13, CA2, CA3, CA5A, CA5B, CA7, CA8, CAB39, CABIN1, CABLES1, CABP1, CABP2, CABP4, CABYR, CACNA2D4, CACNB1, CACNB2, CACNB3, CACNB4, CACYBP, CADPS, CADPS2, CAGE1, CALB1, CALB2, CALCOCO1, CALCOCO2, CALD1, CALM1, CALM2, CALM3, CALML3, CALML6, CAMK1D, CAMK1G, CAMK2D, CAMK2G, CAMK4, CAMKK1, CAMKK2, CAMKV, CAMTA1, CAND1
16. CAP1, CAPG, CAPN1, CAPN10, CAPN11, CAPN13, CAPN15, CAPN2, CAPN3, CAPN5, CAPN7, CAPN9, CAPRIN1, CAPRIN2, CAPS, CAPSL, CAPZA1, CAPZA2, CAPZA3, CAPZB, CARD10, CARD11, CARD14, CARD6, CARD8, CARD9, CARF, CARHSP1, CARS1, CASC3, CASK, CASKIN1, CASP1, CASP10, CASP14, CASP2, CASP3, CASP4, CASP6, CASP7, CASP8, CASP8AP2, CASP9, CAST, CASZ1, CAT, CAV2, CAVIN2, CBFA2T2, CBFA2T3
17. CBFB, CBL, CBLB, CBLC, CBR1, CBS, CBX1, CBX2, CBX3, CBX4, CBX5, CBX6, CBX7, CBX8, CBY1, CC2D1A, CCAR1, CCAR2, CCDC110, CCDC17, CCDC18, CCDC184, CCDC39, CCDC59, CCDC6, CCDC70, CCDC8, CCDC80, CCDC86, CCDC88A, CCDC9, CCDC91, CCHCR1, CCIN, CCM2, CCNA1, CCNA2, CCNB1, CCNB1IP1, CCNB2, CCNB3, CCND1, CCND2, CCND3, CCNDBP1, CCNE2, CCNF, CCNG1, CCNG2, CCNH
18. CCNK, CCNL1, CCNL2, CCNO, CCNQ, CCNT1, CCNT2, CCNY, CCS, CCT2, CCT3, CCT4, CCT5, CCT6A, CCT6B, CCT7, CCT8, CD1E, CD209, CD28, CD2AP, CD2BP2, CD5L, CDA, CDC123, CDC14A, CDC14B, CDC16, CDC20, CDC23, CDC25A, CDC25B, CDC25C, CDC27, CDC34, CDC37, CDC37L1, CDC40, CDC42, CDC42BPB, CDC42BPG, CDC42EP1, CDC42EP2, CDC42EP3, CDC42SE1, CDC42SE2, CDC45, CDC5L, CDC6, CDC7
19. CDC73, CDCA3, CDCA4, CDCA7, CDCA7L, CDCA8, CDH13, CDH19, CDH24, CDH4, CDH9, CDK1, CDK11A, CDK11B, CDK12, CDK13, CDK14, CDK16, CDK19, CDK2, CDK20, CDK2AP1, CDK3, CDK4, CDK5, CDK5RAP2, CDK6, CDK7, CDK8, CDK9, CDKL1, CDKL2, CDKL3, CDKN1A, CDKN1B, CDKN1C, CDKN2A, CDKN2AIP, CDKN2B, CDKN2C, CDKN2D, CDKN3, CDR1, CDR2, CDX2, CDX4, CDY1, CDY2A, CEBPA, CEBPB
20. CEBPD, CEBPE, CEBPG, CEBPZ, CECR2, CELF1, CELF2, CELF3, CELF4, CELF5, CENPA, CENPB, CENPC, CENPE, CENPF, CENPH, CENPK, CENPM, CENPU, CENPV, CEP131, CEP152, CEP192, CEP20, CEP250, CEP350, CEP57, CEP70, CEP89, CEP97, CERK, CERKL, CERT1, CETN1, CETN2, CETN3, CFAP184, CFAP263, CFAP410, CFAP43, CFAP46, CFAP52, CFAP91, CFD, CFL1, CFL2, CGGBP1, CHAF1A, CHAF1B, CHAMP1
21. CHAT, CHCHD1, CHD1, CHD1L, CHD3, CHD4, CHD6, CHD7, CHEK2, CHERP, CHFR, CHI3L2, CHIA, CHIC2, CHKA, CHKB, CHM, CHML, CHMP2A, CHMP2B, CHMP3, CHMP4A, CHMP4BP1, CHN1, CHN2, CHP1, CHPF, CHRAC1, CHRM2, CHST4, CHST9, CHTF18, CHTF8, CHUK, CHURC1, CIAO1, CIAPIN1, CIB2, CIDEB, CIDEC, CIITA, CILK1, CIMAP1A, CIP2A, CIR1, CIRBP, CIT, CITED1, CITED2, CITED4
22. CIZ1, CKAP5, CKB, CKM, CLASP1, CLASP2, CLC, CLDN17, CLEC12A, CLEC1B, CLEC4A, CLIC2, CLIC3, CLIC4, CLIC5, CLINT1, CLIP1, CLIP2, CLK1, CLK2, CLK3, CLK4, CLMN, CLOCK, CLPP, CLPX, CLSPN, CLTA, CLTB, CLTC, CLU, CLUAP1, CLUH, CMA1, CMAS, CMC4, CMSS1, CNBP, CNDP2, CNGA1, CNKSR1, CNKSR2, CNN2, CNN3, CNNM1, CNNM4, CNOT1, CNOT2, CNOT3, CNOT4
23. CNOT6, CNOT7, CNOT8, CNOT9, CNP, CNST, CNTN4, CNTNAP3, CNTRL, COA4, COA6, COG1, COG4, COG5, COG6, COG7, COIL, COL13A1, COL2A1, COL6A2, COLQ, COMMD1, COMMD4, COMMD7, COMT, COP1, COPA, COPB1, COPB2, COPE, COPG1, COPG2, COPS2, COPS3, COPS5, COPS6, COPS7A, COPS7B, COPS8, COPZ2, COQ4, COQ5, COQ6, COQ8A, CORO1A, CORO1C, CORO2A, CORO2B, CORO7, CORT
24. COX5A, COX7C, CPAP, CPEB1, CPEB2, CPNE1, CPNE3, CPNE4, CPNE5, CPNE6, CPSF1, CPSF2, CPSF4, CPT2, CPVL, CPZ, CRABP1, CRABP2, CRAT, CRCP, CREB1, CREB5, CREBBP, CREBL2, CREBZF, CREM, CRHBP, CRIP1, CRIP2, CRIP3, CRIPT, CRISPLD1, CRK, CRKL, CRLF2, CRMP1, CRNKL1, CROT, CRTAC1, CRTAP, CRTC1, CRTC2, CRX, CRY1, CRY2, CRYAA, CRYAB, CRYBA1, CRYBA4, CRYBB1
25. CRYBG1, CRYGC, CRYGD, CRYM, CS, CSDC2, CSDE1, CSE1L, CSF2RA, CSHL1, CSK, CSNK1A1, CSNK1A1L, CSNK1D, CSNK1E, CSNK1G2, CSNK1G3, CSNK2A1, CSNK2A2, CSNK2B, CSRNP1, CSRP1, CSRP2, CSRP3, CST6, CSTA, CSTB, CSTF1, CSTF2, CSTF2T, CSTF3, CSTPP1, CTAG1B, CTAG2, CTBP1, CTBP2, CTCF, CTCFL, CTDP1, CTDSP2, CTDSPL, CTF1, CTH, CTNNA1, CTNNA2, CTNNA3, CTNNAL1, CTNNB1, CTNNBIP1, CTNNBL1
26. CTNND1, CTNND2, CTPS1, CTSF, CTTN, CTTNBP2NL, CTU2, CUL1, CUL2, CUL3, CUL4A, CUL5, CUX1, CUX2, CWC27, CXXC1, CXXC4, CXXC5, CYB5A, CYB5R4, CYCS, CYFIP1, CYFIP2, CYGB, CYLC2, CYLD, CYP11A1, CYP11B1, CYP11B2, CYP24A1, CYP26A1, CYP27A1, CYP27B1, CYP46A1, CYP8B1, CYRIA, CYTH1, CYTH2, CYTH3, DAAM1, DAB1, DAB2, DACH1, DACT1, DALRD3, DAP, DAP3, DAPK1, DAPK2, DAPK3
27. DAPP1, DARS1, DAXX, DAZ1, DAZ2, DAZ3, DAZ4, DAZAP1, DAZL, DBF4, DBF4B, DBI, DBN1, DBNDD2, DBNL, DBP, DBR1, DBT, DBX2, DCAF10, DCAF13, DCAF6, DCAF7, DCANP1, DCK, DCLRE1A, DCLRE1B, DCLRE1C, DCP1A, DCP1B, DCP2, DCPS, DCTN1, DCTN2, DCTN3, DCTN6, DCUN1D4, DCX, DDAH1, DDAH2, DDB1, DDB2, DDC, DDHD2, DDIT3, DDIT4, DDN, DDT, DDX1, DDX11
28. DDX17, DDX18, DDX19A, DDX19B, DDX20, DDX21, DDX23, DDX24, DDX27, DDX28, DDX31, DDX39A, DDX3X, DDX4, DDX42, DDX43, DDX46, DDX47, DDX5, DDX51, DDX52, DDX53, DDX54, DDX55, DDX56, DDX59, DDX6, DEAF1, DECR1, DECR2, DEDD, DEDD2, DEK, DENND4A, DEPP1, DEPTOR, DERPC, DET1, DFFA, DFFB, DGCR6, DGCR6L, DGCR8, DGKA, DGKB, DGKD, DGKG, DGKH, DGKI, DGKQ
29. DGKZ, DGLUCY, DGUOK, DHDDS, DHFR, DHRS1, DHRS2, DHRS4, DHX15, DHX16, DHX33, DHX36, DHX37, DHX38, DHX40, DHX8, DHX9, DIABLO, DIAPH1, DIAPH2, DICER1, DIDO1, DIMT1, DIRAS1, DIRAS2, DIRAS3, DIS3, DISC1, DIXDC1, DKK1, DLC1, DLD, DLEC1, DLG2, DLG3, DLGAP4, DLGAP5, DLST, DLX1, DLX2, DLX3, DLX4, DLX5, DLX6, DMAC2L, DMAP1, DMBX1, DMC1, DMD, DMGDH
30. DMRT1, DMRTB1, DMTF1, DMTN, DMXL2, DNAAF4, DNAAF5, DNAH17, DNAH5, DNAI1, DNAI7, DNAJA1, DNAJA2, DNAJA3, DNAJA4, DNAJB2, DNAJB5, DNAJB6, DNAJB9, DNAJC10, DNAJC14, DNAJC3, DNAJC7, DNASE2B, DNM1, DNM1L, DNM2, DNM3, DNMBP, DNMT1, DNMT3A, DNMT3B, DNMT3L, DNPEP, DNPH1, DNTT, DNTTIP1, DNTTIP2, DOC2A, DOCK2, DOCK3, DOCK4, DOCK8, DOCK9, DOK1, DOK2, DOK6, DPF3, DPH1, DPH3
31. DPP8, DPP9, DPPA3, DPRX, DPYD, DPYSL2, DPYSL3, DPYSL4, DR1, DRAP1, DRC3, DRC7, DRG1, DRICH1, DROSHA, DRP2, DSCR8, DSG3, DSN1, DSP, DST, DTD1, DTD2, DTL, DTNA, DTNB, DTNBP1, DTX2, DTX3, DTX3L, DUSP10, DUSP11, DUSP13A, DUSP13B, DUSP14, DUSP15, DUSP16, DUSP18, DUSP3, DUSP4, DUSP5, DUSP6, DUSP7, DUT, DUX4, DUXA, DVL1, DVL1P1, DVL2, DVL3
32. DYNC1H1, DYNC1I1, DYNC1I2, DYNC1LI1, DYNC1LI2, DYNC2H1, DYNC2LI1, DYNLL1, DYRK1A, DYRK1B, DYRK2, DYRK3, DZIP1, E2F1, E2F2, E2F3, E2F4, E2F5, E2F6, E2F7, E2F8, E4F1, EAF1, EAF2, EBF1, EBF2, EBF4, ECH1, ECHS1, ECI1, ECI2, ECPAS, ECT2, EDARADD, EDC4, EDF1, EEA1, EED, EEF1A2, EEF1AKMT3, EEF1B2, EEF1E1, EEF1G, EEF2, EEF2K, EEFSEC, EEPD1, EFCAB6, EFS, EFTUD2
33. EGLN1, EGLN2, EGLN3, EGR1, EGR3, EHD1, EHD3, EHD4, EHF, EHHADH, EHMT1, EHMT2, EID2, EIF1AX, EIF1B, EIF2A, EIF2AK1, EIF2AK2, EIF2B1, EIF2B2, EIF2B3, EIF2B4, EIF2B5, EIF2D, EIF2S1, EIF2S2, EIF2S3, EIF3A, EIF3C, EIF3D, EIF3E, EIF3F, EIF3G, EIF3H, EIF3J, EIF3L, EIF4A1, EIF4A3, EIF4E, EIF4EBP1, EIF4EBP3, EIF4ENIF1, EIF4G1, EIF4H, EIF5, EIF5A, EIF5A2, EIF5B, EIF6, ELAC1
34. ELAVL1, ELAVL2, ELF1, ELF2, ELF5, ELK1, ELK3, ELK4, ELL, ELL3, ELMO1, ELMO2, ELMO3, ELOA, ELOA2, ELOB, ELOC, ELOF1, ELP2, ELP3, ELP4, EMC2, EMG1, EMILIN2, EMSY, EN1, EN2, ENAH, ENKD1, ENO1, ENO2, ENO3, ENPP1, ENSA, EOLA1, EOMES, EP300, EP400, EPAS1, EPB41, EPB41L1, EPB41L2, EPB41L3, EPB41L4A, EPB41L4B, EPB42, EPDR1, EPHX2, EPM2A, EPN1
35. EPN2, EPPIN, EPRS1, EPS15, EPS8, ERAP2, ERBIN, ERC1, ERC2, ERCC1, ERCC2, ERCC4, ERCC5, ERCC6L2, ERCC8, ERG, ERGIC1, ERH, ERI2, ERLIN2, ERRFI1, ERVW-1, ESCO1, ESCO2, ESF1, ESPL1, ESPN, ESR1, ESR2, ESRP1, ESRP2, ESRRA, ESRRB, ESRRG, ESS2, ESYT1, ETF1, ETFA, ETFB, ETHE1, ETNK1, ETNPPL, ETS1, ETS2, ETV1, ETV2, ETV3, ETV5, ETV6, ETV7
36. EVL, EVX1, EWSR1, EXO1, EXOC1, EXOC2, EXOC3, EXOC4, EXOC5, EXOC6, EXOC7, EXOC8, EXOG, EXOSC1, EXOSC10, EXOSC2, EXOSC3, EXOSC4, EXOSC5, EXOSC7, EXOSC8, EXOSC9, EYA1, EYA2, EYA3, EYA4, EZH2, EZR, F12, F9, FAAP24, FABP2, FABP3, FABP4, FABP5, FABP7, FADD, FAF1, FAH, FAHD1, FAM107B, FAM133B, FAM135A, FAM136A, FAM156A, FAM170A, FAM184A, FAM186B, FAM193A, FAM20C
37. FAM223A, FAM32A, FAM3B, FAM50A, FAM90A1, FAM98A, FAM9B, FAM9C, FANCA, FANCC, FANCD2, FANCF, FANCG, FAR1, FARP2, FARS2, FASN, FASTK, FBF1, FBRS, FBXL16, FBXL18, FBXL2, FBXL4, FBXL5, FBXL7, FBXO11, FBXO2, FBXO21, FBXO25, FBXO3, FBXO30, FBXO31, FBXO32, FBXO38, FBXO5, FBXO7, FBXW11, FBXW2, FBXW7, FCAMR, FCAR, FCF1, FCHO2, FDPS, FDX1, FDXR, FECH, FEN1, FERMT2
38. FES, FEZ1, FGD1, FGD4, FGF1, FGF12, FGF14, FGF2, FGF5, FGF7, FGF9, FGL1, FGL2, FGR, FH, FHDC1, FHIP1B, FHIT, FHL1, FHL2, FHL3, FHL5, FIBP, FIG4, FIGLA, FILIP1, FIP1L1, FKBP1A, FKBP1B, FKBP3, FKBP4, FKBP5, FKBP9P1, FKRP, FLCN, FLI1, FLII, FLNA, FLOT1, FLOT2, FMC1, FMN1, FMO2, FN1, FN3KRP, FNBP1, FNTA, FNTB, FOS, FOSL1
39. FOSL2, FOXA1, FOXA2, FOXB1, FOXC1, FOXC2, FOXD2, FOXD3, FOXD4, FOXE3, FOXF1, FOXG1, FOXI1, FOXJ2, FOXJ3, FOXK2, FOXL2, FOXM1, FOXN2, FOXN3, FOXO4, FOXP1, FOXP2, FOXP3, FOXP4, FOXR1, FOXRED1, FPGS, FPGT, FRA10AC1, FRAS1, FRAT1, FRAT2, FREM2, FRG1, FRK, FRMPD2, FRMPD4, FRS2, FRS3, FSCB, FSCN1, FSD1, FTCD, FTSJ1, FTSJ3, FUBP1, FUBP3, FUNDC2, FUS
40. FUT10, FUT8, FXR1, FXR2, FYB1, FYN, FYTTD1, FZR1, G3BP1, G3BP2, G6PD, GAB2, GABARAP, GABARAPL1, GABARAPL2, GABPA, GABPB1, GAD1, GADD45A, GADD45B, GADD45G, GAK, GALK2, GALM, GALNT10, GANC, GAP43, GAR1, GAREM1, GARS1, GAS2L1, GAS6, GAS7, GAS8, GASK1B, GATA1, GATA3, GATA4, GATA5, GATA6, GATAD1, GATAD2A, GATAD2B, GATD3, GATM, GBA3, GBF1, GBP3, GBP4, GBX2
41. GCAT, GCC2, GCDH, GCFC2, GCK, GCKR, GCLC, GCM1, GCM2, GCN1, GCNA, GCSAM, GDA, GDI2, GDNF, GDPGP1, GEM, GEMIN2, GEMIN4, GEMIN5, GEMIN6, GEMIN7, GEN1, GET3, GFER, GFI1, GFM1, GFM2, GFPT2, GFRA2, GGA1, GGA2, GGA3, GGNBP2, GGPS1, GGT1, GGT2P, GGTLC2, GH1, GID8, GIMAP4, GIMAP7, GINS2, GINS4, GIPC1, GIT1, GIT2, GK, GLE1, GLI2
42. GLI3, GLI4, GLIPR2, GLIS1, GLIS2, GLMN, GLOD4, GLRX2, GLRX5, GLS2, GLTP, GLUD2, GLUL, GLYAT, GMDS, GMEB1, GMEB2, GMFB, GMIP, GMPR2, GMPS, GNA11, GNA12, GNA14, GNA15, GNAI1, GNAI2, GNAI3, GNAL, GNAO1, GNAQ, GNAS, GNAT1, GNAT2, GNAZ, GNB1, GNB3, GNB4, GNB5, GNE, GNG10, GNG12, GNG13, GNG7, GNGT1, GNGT2, GNL3, GNLY, GNPAT, GNPNAT1
43. GNPTG, GOLGA3, GOLGA4, GOLGA5, GOLGA6B, GOLGA7, GOLGA8A, GOLGA8B, GOLPH3, GON4L, GOPC, GORAB, GORASP1, GORASP2, GOSR2, GOT1, GOT1L1, GPAM, GPATCH3, GPATCH4, GPBP1, GPHN, GPLD1, GPRASP1, GPRASP2, GPS1, GPS2, GPSM1, GPSM2, GPT, GPT2, GRAP, GRAP2, GRB10, GRB14, GRB2, GRB7, GREM1, GRHL1, GRHL3, GRHPR, GRIPAP1, GRK1, GRK2, GRK3, GRK4, GRK5, GRK6, GRM8, GRPEL1
44. GRPEL2, GRSF1, GRWD1, GSC, GSC2, GSDMA, GSN, GSPT1, GSPT2, GSR, GSTA2, GSTA3, GSTA5, GSTK1, GSTM1, GSTM2, GSTM3, GSTM4, GSTM5, GSTO1, GSTT1, GSTT2, GSTT2B, GSTZ1, GSX1, GSX2, GTF2A1, GTF2A1L, GTF2A2, GTF2E2, GTF2F1, GTF2F2, GTF2H1, GTF2H2, GTF2H3, GTF2H4, GTF2H5, GTF2I, GTF2IRD1, GTF2IRD2, GTF2IRD2B, GTF3C1, GTF3C2, GTF3C3, GTF3C4, GTF3C5, GTPBP10, GTPBP2, GTPBP3, GTPBP4
45. GTSE1, GUCY1B1, GUCY1B2, GUK1, GYS2, GZF1, GZMB, GZMK, H1-0, H1-10, H1-3, H1-4, H1-6, H2AB1, H2AB3, H2AC12, H2AC14, H2AC4, H2AJ, H2AX, H2AZ2, H2BC1, H2BC11, H2BC12L, H2BC14, H2BC15, H2BC17, H2BC26, H3C11, H3C15, H4C4, H4C7, HAAO, HABP4, HADH, HADHA, HAGH, HAL, HAND2, HAO1, HAO2, HAP1, HARS2, HASPIN, HAT1, HAUS1, HAUS6, HAUS7, HAX1, HBD
46. HBE1, HBP1, HCFC1, HCFC1R1, HCK, HDAC1, HDAC11, HDAC2, HDAC3, HDAC4, HDAC5, HDAC6, HDAC7, HDAC8, HDAC9, HDC, HDGF, HDGFL2, HDGFL3, HDHD2, HEATR1, HEBP1, HEBP2, HECW1, HELB, HELQ, HELT, HELZ, HELZ2, HEMGN, HEPN1, HERC1, HERC3, HERC4, HERC6, HES2, HES4, HES7, HESX1, HEXB, HEXIM1, HEY1, HEY2, HEYL, HIBADH, HIC1, HIC2, HIF1A, HIF3A, HINFP
47. HINT1, HINT2, HIP1, HIP1R, HIPK1, HIPK2, HIPK3, HIRA, HIRIP3, HIVEP1, HIVEP2, HIVEP3, HK1, HK2, HLA-DRB1, HLCS, HLTF, HMBOX1, HMBS, HMG20A, HMG20B, HMGA1, HMGA2, HMGB1, HMGB2, HMGB3, HMGCL, HMGCS1, HMGCS2, HMGN1, HMGN2, HMGN3, HMGN5, HMGXB4, HMMR, HMOX1, HMX2, HNF1A, HNF1B, HNF4A, HNF4G, HNMT, HNRNPA0, HNRNPA1, HNRNPA1L3, HNRNPA2B1, HNRNPAB, HNRNPC, HNRNPD, HNRNPDL
48. HNRNPF, HNRNPH1, HNRNPH2, HNRNPH3, HNRNPK, HNRNPL, HNRNPLL, HNRNPM, HNRNPR, HNRNPU, HNRNPUL1, HOMER1, HOMER2, HOMER3, HOMEZ, HOOK1, HOOK3, HOPX, HORMAD1, HOXA1, HOXA10, HOXA11, HOXA13, HOXA2, HOXA3, HOXA4, HOXA5, HOXA6, HOXA7, HOXA9, HOXB2, HOXB3, HOXB4, HOXB5, HOXB6, HOXB7, HOXB8, HOXB9, HOXC10, HOXC11, HOXC12, HOXC13, HOXC4, HOXC5, HOXC6, HOXC8, HOXC9, HOXD10, HOXD12, HOXD8
49. HOXD9, HP1BP3, HPCA, HPCAL1, HPCAL4, HPF1, HPGDS, HPRT1, HPS1, HPS3, HPS4, HPS5, HR, HS2ST1, HS3ST1, HS3ST4, HS3ST6, HSBP1, HSCB, HSD17B1, HSD17B4, HSD17B8, HSD3B7, HSF1, HSF2BP, HSF4, HSFX2, HSFY2, HSP90AA1, HSP90AA2P, HSP90AB1, HSPA1A, HSPA1B, HSPA1L, HSPA2, HSPA4, HSPA6, HSPA8, HSPA9, HSPB1, HSPB2, HSPB8, HSPB9, HSPD1, HSPH1, HTT, HUNK, HUS1, HUWE1, HYAL1
50. HYCC1, HYCC2, IARS1, IARS2, ICA1, ICAM4, ICE2, ID1, ID2, ID3, IDE, IDH1, IDH3A, IDH3B, IDH3G, IDI1, IDO1, IER5, IFFO1, IFI16, IFIH1, IFIT1, IFIT2, IFIT3, IFRD1, IFRD2, IFT122, IFT172, IFT25, IFT46, IFT88, IGBP1, IGF2-AS, IGF2BP1, IGF2BP2, IGF2BP3, IGFBP1, IGHMBP2, IGSF1, IKBKB, IKBKE, IKBKG, IKZF1, IKZF3, IKZF4, IL13, IL15, IL15RA, IL16, IL18
51. IL19, IL1A, IL1RN, IL24, IL25, IL31RA, IL32, IL36B, ILF2, ILF3, ILK, ILKAP, IMP3, IMP4, IMPA1, INCA1, INCENP, ING1, ING2, ING3, ING4, ING5, INHBA, INMT, INO80, INO80B, INPP4B, INPP5A, INPP5B, INPP5D, INPP5J, INPP5K, INSM2, INTS10, INTS11, INTS14, INTS6, INTS7, INVS, IP6K1, IP6K2, IPCEF1, IPMK, IPO11, IPO13, IPO4, IPO5, IPO8, IPO9, IQCE
52. IQCK, IQCN, IQUB, IRAK1, IRAK1BP1, IRAK2, IRAK4, IREB2, IRF2, IRF2BP2, IRF2BPL, IRF4, IRF5, IRF6, IRF7, IRF8, IRF9, IRS2, IRX2, IRX4, IRX5, ISCA1, ISCU, ISG15, ISG20, ISG20L2, ISL1, ISL2, ISX, ISY1, ITCH, ITGA3, ITGB1BP1, ITGB1BP2, ITGB3BP, ITGB5, ITIH1, ITIH4, ITK, ITM2C, ITPA, ITPKA, ITPRID2, ITSN1, ITSN2, IVD, IVL, JAK1, JAK2, JAKMIP1
53. JARID2, JAZF1, JDP2, JMJD1C, JMJD7, JPH2, JPT1, JPT2, JRKL, JUN, JUNB, JUND, KALRN, KANK1, KANSL1, KAT14, KAT2B, KAT5, KAT6A, KAT6B, KAT8, KATNA1, KATNAL2, KATNB1, KATNBL1, KAZN, KBTBD4, KBTBD8, KCMF1, KCNAB1, KCNAB2, KCNAB3, KCNH8, KCNIP1, KCNIP2, KCNIP3, KCNIP4, KCNQ1, KCNRG, KCTD11, KCTD13, KDM2A, KDM2B, KDM3B, KDM4C, KDM5A, KDM5B, KDM5C, KDM5D, KEAP1
54. KGD4, KHDRBS1, KHDRBS2, KHK, KHSRP, KIAA1191, KIDINS220, KIF11, KIF13A, KIF13B, KIF15, KIF17, KIF18A, KIF1A, KIF1B, KIF1C, KIF20A, KIF20B, KIF21A, KIF22, KIF23, KIF24, KIF25, KIF2A, KIF2C, KIF3B, KIF5A, KIF5B, KIFAP3, KIFC3, KIN, KIR2DS4, KLC1, KLC2, KLF11, KLF12, KLF13, KLF16, KLF3, KLF4, KLF7, KLF8, KLF9, KLHDC1, KLHDC2, KLHL1, KLHL15, KLHL17, KLHL18, KLHL25
55. KLHL4, KLHL41, KLHL7, KLK14, KLK6, KLRD1, KMT2B, KMT2C, KMT2D, KMT5B, KNL1, KNTC1, KPNA1, KPNA4, KPNA5, KPNA6, KPNB1, KPTN, KRAS, KRBA1, KRBA2, KRI1, KRIT1, KRT1, KRT10, KRT13, KRT15, KRT18, KRT19, KRT222, KRT23, KRT3, KRT32, KRT35, KRT37, KRT38, KRT4, KRT72, KRT8, KRT81, KRT83, KRT85, KRTAP4-1, KRTAP4-5, KRTAP5-4, KSR1, KYAT1, L2HGDH, L3MBTL2, L3MBTL3
56. L3MBTL4, LAD1, LAG3, LAGE3, LAMA3, LAMTOR2, LAMTOR3, LANCL2, LAP3, LARP1, LATS1, LATS2, LBH, LBX1, LCK, LCOR, LCORL, LCP1, LCP2, LDB2, LDB3, LDHB, LDHD, LDLRAP1, LEMD1, LENEP, LETMD1, LFNG, LGALS1, LGALS14, LGALS2, LGALS3, LGALS4, LGALS8, LGALS9, LGALSL, LGMN, LHX1, LHX2, LHX3, LHX4, LHX5, LHX6, LHX9, LIAS, LIG3, LIG4, LILRA3, LIMA1, LIMCH1
57. LIMK1, LIMK2, LIMS1, LIN9, LIPI, LIPT1, LLGL1, LMCD1, LMNA, LMNB1, LMNB2, LMO4, LMO7, LMOD1, LMOD3, LMX1A, LONP1, LONP2, LORICRIN, LOXL1, LOXL2, LOXL3, LPA, LPIN1, LPIN2, LPIN3, LPP, LRP1, LRP10, LRRC10, LRRC41, LRRC58, LRSAM1, LSG1, LSM1, LSM3, LSM5, LSM6, LSM7, LSM8, LSP1, LST1, LTBP3, LUC7L, LUC7L2, LUC7L3, LUZP1, LUZP4, LY6G5B, LY86
58. LY9, LYAR, LYN, LYPLA1, LYSMD3, LYST, LZTR1, LZTS1, MAB21L1, MAB21L2, MACF1, MACROH2A1, MACROH2A2, MAD1L1, MAD2L1BP, MAD2L2, MADD, MAEA, MAF, MAF1, MAFA, MAFB, MAFF, MAFG, MAFK, MAGEA4, MAGI1, MAGI2, MAGI3, MAGOH, MAK, MAK16, MALT1, MAMDC2, MAMDC4, MAML1, MAML2, MAML3, MAN2A1, MAN2C1, MAP1A, MAP1B, MAP1LC3A, MAP1LC3B, MAP2, MAP2K1, MAP2K2, MAP2K3, MAP2K4, MAP2K5
59. MAP2K6, MAP2K7, MAP3K11, MAP3K14, MAP3K2, MAP3K20, MAP3K3, MAP3K5, MAP3K7, MAP3K7CL, MAP3K8, MAP4, MAP4K1, MAP4K2, MAP4K5, MAP6, MAP7, MAP7D1, MAPK1, MAPK10, MAPK11, MAPK12, MAPK13, MAPK14, MAPK3, MAPK4, MAPK6, MAPK7, MAPK8, MAPK8IP1, MAPK8IP2, MAPK8IP3, MAPK9, MAPKAP1, MAPKAPK2, MAPKAPK3, MAPRE2, MAPRE3, MAPT, MARCHF2, MARCKS, MARCKSL1, MARK4, MARS1, MAST1, MAST3, MAT1A, MAT2A, MAT2B, MATK
60. MATR3, MAX, MAZ, MBD1, MBD2, MBD3, MBD3L1, MBD4, MBD5, MBIP, MBNL1, MBNL2, MBP, MCAT, MCC, MCF2, MCL1, MCM10, MCM2, MCM3, MCM3AP, MCM4, MCM5, MCM6, MCM7, MCM8, MCRS1, MCTS1, MDC1, MDFI, MDFIC, MDH2, MDM2, MDM4, MDN1, ME1, ME2, ME3, MECOM, MECP2, MECR, MED1, MED13, MED14, MED15, MED16, MED21, MED22, MED23, MED25
61. MED26, MED27, MED28, MED6, MED8, MEF2A, MEF2C, MEF2D, MEFV, MEIG1, MEIS1, MEIS2, MEIS3, MEN1, MEOX1, MEOX2, MEST, METAP1D, METTL17, METTL3, MEX3B, MFAP1, MFGE8, MFN1, MGA, MGAT4D, MGMT, MIA2, MIB2, MICAL3, MICU2, MID1, MID2, MIDEAS, MIDN, MIEF1, MIER1, MIER3, MIF, MINK1, MIOS, MIPEP, MIS12, MIS18BP1, MITF, MIXL1, MKI67, MKKS, MKLN1, MKNK1
62. MKRN3, MKX, MLF1, MLH1, MLH3, MLKL, MLLT1, MLLT3, MLLT6, MLX, MLXIPL, MLYCD, MMADHC, MMP17, MMRN2, MMTAG2, MNAT1, MNS1, MNT, MNX1, MOAP1, MOB1A, MOB1B, MOB2, MOB3A, MOB4, MOCS1, MOCS3, MOGAT2, MOK, MON1B, MORC1, MORC3, MORC4, MORF4L1, MORN4, MOS, MOV10, MPC2, MPG, MPHOSPH10, MPHOSPH8, MPHOSPH9, MPI, MPP1, MPP3, MPRIP, MPV17L, MR1, MRAP
63. MRAS, MRE11, MRFAP1, MRM2, MRNIP, MROH8, MRPL1, MRPL10, MRPL11, MRPL12, MRPL13, MRPL14, MRPL15, MRPL16, MRPL17, MRPL18, MRPL21, MRPL22, MRPL24, MRPL27, MRPL28, MRPL3, MRPL30, MRPL34, MRPL35, MRPL36, MRPL37, MRPL38, MRPL39, MRPL4, MRPL40, MRPL41, MRPL42, MRPL43, MRPL44, MRPL45, MRPL46, MRPL47, MRPL48, MRPL49, MRPL50, MRPL51, MRPL52, MRPL53, MRPL54, MRPL55, MRPL57, MRPL9, MRPS11, MRPS12
64. MRPS14, MRPS15, MRPS16, MRPS17, MRPS18C, MRPS2, MRPS21, MRPS23, MRPS24, MRPS25, MRPS26, MRPS27, MRPS31, MRPS33, MRPS34, MRPS35, MRPS5, MRPS6, MRPS9, MRRF, MRTFA, MRTFB, MRTO4, MSANTD4, MSC, MSH2, MSH3, MSI1, MSI2, MSL3, MSN, MSRA, MSRB2, MSRB3, MSTO1, MSX1, MT1A, MT1X, MT3, MT4, MTA1, MTA2, MTA3, MTAP, MTARC2, MTCP1, MTERF1, MTF1, MTF2, MTFMT